Organism: Homo sapiens
Source: DisGeNet, type

Members (5170):
1. LRPPRC, LRRC3B, LRRC7, LRRK1, LRRK2, LSG1, LSP1, LSR, LTB4R, LTBP2, LTBP3, LTF, LUM, LY86, LY96, LYL1, LYN, LYRM4, LYRM7, LYST, LZTFL1, LZTR1, LZTS1, M6PR, MAB21L2, MACC1, MACO1, MACROD2, MAD1L1, MAD2L2, MADD, MAF, MAFB, MAGEA11, MAGEA9B, MAGEB1, MAGEB10, MAGEB2, MAGEC1, MAGEC3, MAGED1, MAGED4, MAGEE2, MAGEL2, MAGI2, MAGIX, MAGT1, MAL, MAML3, MAMLD1
2. MAN1B1, MAN2B1, MANBA, MANEA, MAOA, MAOB, MAP2, MAP2K1, MAP2K2, MAP2K5, MAP2K6, MAP2K7, MAP3K1, MAP3K15, MAP3K20, MAP3K3, MAP3K4, MAP3K5, MAP3K7, MAP3K8, MAP4K4, MAP7D3, MAPK1, MAPK10, MAPK11, MAPK14, MAPK15, MAPK3, MAPK8, MAPK9, MAPKBP1, MAPRE2, MAPT, MARCHF8, MARCKS, MARK1, MARK2, MARS2, MASP1, MASP2, MAT1A, MATN4, MATR3, MAX, MAZ, MBD1, MBD2, MBD3, MBD3L2, MBD4
3. MBD5, MBL2, MBNL3, MBOAT7, MBP, MBTPS1, MBTPS2, MC2R, MCAM, MCC, MCCC1, MCCC2, MCEE, MCHR1, MCIDAS, MCL1, MCM2, MCM5, MCM9, MCOLN1, MCPH1, MDH1, MDH2, MDK, MDM2, MDM4, ME2, MECOM, MECP2, MECR, MED12, MED13L, MED17, MED23, MED25, MED28, MEF2A, MEF2C, MEGF10, MEGF8, MEIS1, MEIS2, MEN1, MEP1A, MEPE, MERTK, MESP2, MET, METTL23, METTL6
4. MFF, MFGE8, MFN2, MFRP, MFSD2A, MFSD8, MGA, MGAT2, MGAT5, MGAT5B, MGME1, MGMT, MGP, MGST1, MIA, MIB1, MICU1, MID1, MIER2, MIF, MINPP1, MIR17HG, MITF, MKI67, MKKS, MKNK1, MKS1, MLANA, MLC1, MLF1, MLH1, MLH3, MLYCD, MMAA, MMAB, MMACHC, MMADHC, MME, MMP1, MMP10, MMP12, MMP13, MMP14, MMP2, MMP21, MMP26, MMP3, MMP7, MMP8, MMP9
5. MMUT, MNT, MNX1, MOCS1, MOCS2, MOG, MOGS, MON1A, MORC4, MPC1, MPDU1, MPDZ, MPEG1, MPI, MPL, MPLKIP, MPO, MPP1, MPP7, MPV17, MPZ, MPZL1, MRAP, MRAS, MRC2, MRE11, MRPL12, MRPL13, MRPL19, MRPL3, MRPL40, MRPL44, MRPL9, MRPS11, MRPS16, MRPS18B, MRPS22, MRPS23, MRPS28, MRPS34, MRPS7, MRTFB, MSH2, MSH3, MSH6, MSL3, MSLN, MSMB, MSMO1, MSR1
6. MSRA, MST1, MSX1, MSX2, MT-ATP6, MT-CO2, MT-ND4, MT-ND6, MT1A, MT1G, MT2A, MT3, MT4, MTAP, MTARC1, MTARC2, MTDH, MTF1, MTFMT, MTHFD1, MTHFR, MTM1, MTMR1, MTMR14, MTMR2, MTMR8, MTNR1A, MTO1, MTOR, MTPAP, MTR, MTRR, MTSS1, MTTP, MUC1, MUC19, MUC2, MUC4, MUC6, MUTYH, MVK, MX1, MXI1, MXRA5, MYBBP1A, MYBPC1, MYBPC3, MYC, MYCL, MYCN
7. MYD88, MYF6, MYH10, MYH14, MYH2, MYH3, MYH6, MYH7, MYH8, MYH9, MYL1, MYL2, MYL3, MYL9, MYLK, MYMK, MYO18B, MYO1D, MYO1G, MYO5A, MYO5B, MYO5C, MYO6, MYO7A, MYOD1, MYOT, MYPN, MYT1L, Mgu, N4BP2L2, NAA10, NAA15, NACC1, NADK2, NAF1, NAGA, NAGK, NAGLU, NAGS, NALCN, NAMPT, NANOG, NANS, NARS2, NAT1, NAT2, NAV3, NAXD, NAXE, NBAS
8. NBEA, NBN, NCAM1, NCAN, NCF1, NCF2, NCF4, NCK1, NCK2, NCKAP1, NCOA1, NCOA2, NCOA3, NCOA7, NCOR1, NDE1, NDEL1, NDN, NDP, NDRG1, NDRG2, NDST1, NDST2, NDST4, NDUFA10, NDUFA11, NDUFA12, NDUFA13, NDUFA2, NDUFA3, NDUFA4, NDUFA5, NDUFA6, NDUFA7, NDUFA8, NDUFA9, NDUFAB1, NDUFAF1, NDUFAF2, NDUFAF3, NDUFAF4, NDUFAF5, NDUFAF6, NDUFB10, NDUFB11, NDUFB2, NDUFB3, NDUFB4, NDUFB5, NDUFB6
9. NDUFB7, NDUFB8, NDUFB9, NDUFC1, NDUFC2, NDUFS1, NDUFS2, NDUFS3, NDUFS4, NDUFS5, NDUFS6, NDUFS7, NDUFS8, NDUFV1, NDUFV2, NDUFV3, NEB, NEBL, NECAB2, NECTIN1, NEDD4L, NEFH, NEFL, NEIL1, NEK1, NEK8, NETO2, NEU1, NEURL1, NEUROD1, NEXMIF, NEXN, NF1, NF2, NFATC2, NFE2L2, NFIA, NFIC, NFIL3, NFIX, NFKB1, NFKBIA, NFKBIZ, NFS1, NFU1, NFYA, NGB, NGF, NGFR, NGLY1
10. NHEJ1, NHERF2, NHLRC1, NHP2, NHS, NIN, NIPA1, NIPAL3, NIPBL, NKAP, NKX2-1, NKX2-5, NKX3-1, NKX3-2, NKX6-2, NLGN1, NLGN3, NLGN4X, NLRC4, NLRP3, NMBR, NME1, NME2, NME7, NME8, NMNAT1, NNAT, NNT, NOD1, NOD2, NODAL, NOG, NOL3, NONO, NOP10, NOP16, NOP56, NOP9, NOS1, NOS2, NOS3, NOTCH1, NOTCH2, NOTCH3, NOTCH4, NOX1, NOX3, NOX4, NPAS1, NPAS2
11. NPAS3, NPC1, NPC2, NPHP1, NPHP3, NPHP4, NPHS1, NPHS2, NPM1, NPPA, NPPB, NPPC, NPR1, NPR2, NPR3, NPS, NPTN, NPY, NPY1R, NPY2R, NQO1, NQO2, NR0B1, NR1H4, NR1I2, NR1I3, NR2F1, NR2F2, NR2F6, NR3C1, NR3C2, NR4A1, NR4A2, NR5A1, NRARP, NRAS, NRCAM, NRG1, NRIP1, NRK, NRP1, NRP2, NRSN1, NRXN1, NRXN2, NRXN3, NSD1, NSD2, NSDHL, NSMF
12. NSUN2, NSUN6, NT5C, NT5C2, NT5C3A, NT5E, NTF3, NTF4, NTHL1, NTM, NTNG1, NTRK1, NTRK2, NTRK3, NTS, NTSR1, NUBPL, NUCB2, NUDCD3, NUDT2, NUDT7, NUP107, NUP188, NUP62, NUP88, NUS1, NUSAP1, NUTF2, NXF5, NXN, NYX, OAS1, OAT, OBSL1, OC90, OCLN, OCRL, ODAD1, ODAD2, ODAD3, ODC1, ODF2L, OFD1, OGDH, OGG1, OGT, OLFM1, OLIG2, OLR1, OPA1
13. OPA3, OPHN1, OPRD1, OPRK1, OPRM1, OR51E1, OR5J2, OR5M1, OR8S1, ORAI1, ORC1, ORC4, ORC6, ORM1, OSGEP, OTC, OTOGL, OTUD6B, OTULIN, OTX2, OVOL2, OXA1L, OXCT1, OXSR1, OXT, OXTR, P2RX1, P2RX3, P2RX7, P2RY4, P2RY8, P3H1, P4HB, PA2G4, PABPC1, PABPC5, PACS1, PADI4, PAEP, PAFAH1B1, PAH, PAIP2, PAK1, PAK3, PAK5, PAK6, PALB2, PAM, PANK2, PAOX
14. PAPSS2, PAQR4, PARD3, PARD3B, PARK7, PARN, PARP1, PARP4, PARS2, PARVA, PASD1, PASK, PATJ, PAWR, PAX2, PAX3, PAX5, PAX6, PAX7, PAX8, PAX9, PBLD, PBRM1, PBX1, PBX4, PCBD1, PCCA, PCCB, PCDH10, PCDH11Y, PCDH12, PCDH15, PCDH19, PCDH8, PCDHA9, PCDHGB6, PCGF2, PCLO, PCNA, PCNT, PCOLCE2, PCP4, PCSK1N, PCSK5, PCYT1A, PDCD10, PDCD4, PDE10A, PDE12, PDE1B
15. PDE1C, PDE2A, PDE3A, PDE4A, PDE4B, PDE4D, PDE6C, PDE6D, PDE6G, PDE8B, PDGFA, PDGFB, PDGFRA, PDGFRB, PDHA1, PDHB, PDHX, PDIA3, PDK1, PDK2, PDK3, PDK4, PDLIM3, PDLIM4, PDP1, PDP2, PDPK1, PDPN, PDPR, PDRG1, PDS5A, PDSS1, PDSS2, PDYN, PDZK1, PDZK1IP1, PEBP1, PECAM1, PECR, PEG3, PELI1, PENK, PEPD, PER1, PER3, PET100, PEX1, PEX10, PEX11A, PEX11B
16. PEX12, PEX13, PEX14, PEX16, PEX19, PEX2, PEX26, PEX3, PEX5, PEX6, PEX7, PF4, PFKFB3, PFKL, PGAM1, PGAM2, PGAP1, PGAP2, PGAP3, PGGT1B, PGK1, PGLYRP1, PGM1, PGM3, PGR, PGRMC1, PHACTR1, PHB1, PHC1, PHETA1, PHEX, PHF10, PHF2, PHF21A, PHF6, PHF8, PHGDH, PHIP, PHKA1, PHKA2, PHKG2, PHOSPHO1, PHOX2B, PHYH, PIAS1, PICK1, PIEZO1, PIEZO2, PIGA, PIGC
17. PIGH, PIGL, PIGM, PIGN, PIGO, PIGP, PIGQ, PIGT, PIGV, PIGW, PIGY, PIK3C3, PIK3CA, PIK3CB, PIK3CD, PIK3CG, PIK3R1, PIK3R2, PIK3R5, PIKFYVE, PIM1, PIN1, PIN4, PINK1, PIPOX, PITRM1, PITX1, PITX2, PITX3, PIWIL1, PJA1, PKD1, PKD1L1, PKD2, PKHD1, PKM, PKP2, PKP3, PLA2G1B, PLA2G4A, PLA2G6, PLA2G7, PLA2R1, PLAA, PLAGL1, PLAT, PLAU, PLAUR, PLCB1, PLCE1
18. PLCG2, PLCXD1, PLD2, PLD5, PLEC, PLEK2, PLEKHS1, PLG, PLIN2, PLK2, PLK4, PLN, PLOD1, PLOD2, PLOD3, PLP1, PLPBP, PLPP1, PLS1, PLTP, PLXNA3, PLXNB1, PLXNB3, PMAIP1, PMCH, PML, PMM2, PMP22, PMPCA, PMS1, PMS2, PNKD, PNKP, PNOC, PNPLA2, PNPLA3, PNPLA4, PNPLA6, PNPLA8, PNPO, PNPT1, POC1A, POC1B, PODXL, POGLUT1, POGZ, POLA1, POLB, POLD1, POLD3
19. POLE, POLG, POLG2, POLR1C, POLR1D, POLR1H, POLR3A, POLR3B, POLR3K, POMC, POMGNT1, POMGNT2, POMK, POMT1, POMT2, PON1, PON2, POP1, POPDC1, POR, PORCN, POSTN, POT1, POU1F1, POU5F1, POU6F2, PPA2, PPARA, PPARD, PPARG, PPARGC1B, PPAT, PPBP, PPFIBP2, PPIA, PPIB, PPIC, PPIF, PPL, PPM1D, PPM1E, PPOX, PPP1CB, PPP1R12B, PPP1R14A, PPP1R15B, PPP1R1A, PPP1R1B, PPP2CA, PPP2R1A
20. PPP2R1B, PPP2R2A, PPP2R2B, PPP2R5D, PPP3CA, PPP3CC, PPT1, PQBP1, PRAME, PRC1, PRDM12, PRDM16, PRDM2, PRDM5, PRDX1, PRDX2, PRDX4, PRDX5, PRDX6, PREP, PREPL, PRF1, PRG4, PRICKLE1, PRICKLE2, PRICKLE3, PRKAA1, PRKAA2, PRKAB1, PRKACA, PRKACB, PRKAG2, PRKAG3, PRKAR1A, PRKCA, PRKCB, PRKCD, PRKCE, PRKCG, PRKCH, PRKCSH, PRKCZ, PRKD1, PRKDC, PRKG1, PRKN, PRKRA, PRL, PRLR, PRMT6
21. PRMT7, PRMT9, PRNP, PROC, PRODH, PROK2, PROKR2, PROM1, PROP1, PROX2, PRPF19, PRPF4, PRPF8, PRPS1, PRRG1, PRRG3, PRRT2, PRRX1, PRSS12, PRSS3, PRSS56, PRSS8, PRTFDC1, PRUNE1, PRX, PSAP, PSAT1, PSCA, PSD2, PSD3, PSEN1, PSEN2, PSMA2, PSMA4, PSMA5, PSMA6, PSMA7, PSMB1, PSMB10, PSMB2, PSMB4, PSMB8, PSMC3, PSMC3IP, PSMC5, PSMD10, PSMD12, PSMD13, PSMD3, PSMD6
22. PSMD8, PSME1, PSME2, PSME3, PSME4, PSPH, PTBP1, PTCD1, PTCH1, PTCH2, PTCHD1, PTDSS1, PTEN, PTER, PTF1A, PTGER1, PTGER2, PTGER4, PTGFR, PTGIR, PTGIS, PTGS1, PTGS2, PTH, PTH1R, PTHLH, PTK2, PTK2B, PTK7, PTMA, PTN, PTOV1, PTP4A3, PTPA, PTPN1, PTPN11, PTPN12, PTPN14, PTPN21, PTPN22, PTPN23, PTPN6, PTPRC, PTPRD, PTPRF, PTPRG, PTPRK, PTPRO, PTPRZ1, PTRH2
23. PTS, PTX3, PUDP, PUF60, PURA, PUS1, PVALB, PYCARD, PYCR1, PYCR2, PYGB, PYGL, PYGM, PYHIN1, PYY, QARS1, QDPR, QKI, QRICH1, QRSL1, QSOX1, RAB11B, RAB11FIP5, RAB18, RAB23, RAB27A, RAB32, RAB39B, RAB3GAP1, RAB3GAP2, RAB40AL, RAB4B, RABL6, RAC1, RAC2, RACK1, RAD21, RAD23A, RAD23B, RAD50, RAD51, RAD51B, RAD51C, RAD51D, RAD52, RAD54L, RAD9A, RAF1, RAG1, RAI1
24. RALBP1, RALGDS, RALGPS1, RALY, RALYL, RAMP2, RAN, RANBP1, RANBP10, RANBP17, RAPGEF1, RAPGEF3, RAPGEF5, RAPSN, RARA, RARB, RARG, RARRES1, RARS2, RASA1, RASAL1, RASD1, RASGRF1, RASGRF2, RASSF1, RASSF2, RASSF5, RAX, RB1, RB1CC1, RBBP8, RBCK1, RBFOX1, RBFOX2, RBM10, RBM12, RBM20, RBM28, RBM3, RBM8A, RBP1, RBP3, RBP4, RBPJ, RCAN1, RCHY1, RCN1, RCOR1, RDH10, RDH12
25. REC8, RECK, RECQL, RECQL4, REEP1, REEP2, REEP3, REG3G, REG4, RELA, RELN, REN, RENBP, REPS2, RERE, RET, RETN, RETREG1, RFC1, RFK, RFT1, RFX3, RFX6, RGMB, RGN, RGS1, RGS17, RGS2, RGS5, RGS6, RGS7, RHBDD3, RHEB, RHOA, RHOBTB2, RHOJ, RHPN2, RIBC2, RICTOR, RIGI, RIMS1, RIOX2, RIPK3, RIPK4, RIT1, RLBP1, RLIM, RLN2, RMND1, RNASE3
26. RNASE4, RNASE6, RNASEH1, RNASEH2A, RNASEH2B, RNASEH2C, RNASEL, RNASET2, RNF113A, RNF115, RNF125, RNF130, RNF135, RNF168, RNF170, RNF182, RNF213, RNF216, RNF31, RNF34, RNF43, RNF6, RNF8, RNPEP, RNPS1, ROBO1, ROBO2, ROBO3, ROBO4, ROCK1, ROCK2, ROGDI, ROR1, ROR2, RORA, RORC, RPE65, RPGR, RPGRIP1, RPGRIP1L, RPL10, RPL11, RPL12, RPL13, RPL15, RPL18, RPL23, RPL23A, RPL24, RPL26
27. RPL27, RPL3, RPL31, RPL35A, RPL36, RPL5, RPL6, RPN2, RPRD2, RPRM, RPS10, RPS14, RPS15, RPS17, RPS19, RPS20, RPS21, RPS23, RPS24, RPS26, RPS27, RPS27A, RPS28, RPS29, RPS4X, RPS6, RPS6KA3, RPS6KA5, RPS6KB1, RPS6KB2, RPS7, RPS8, RRAD, RRAS, RRAS2, RRM1, RRM2, RRM2B, RRP9, RSPH1, RSPH3, RSPH4A, RSPH9, RSPO1, RSPO3, RSPO4, RTEL1, RTL6, RTL9, RTN2
28. RTN4IP1, RTP3, RTTN, RUBCN, RUFY3, RUNX1, RUNX2, RUNX3, RXRA, RXRB, RYK, RYR1, RYR2, RYR3, S100A10, S100A12, S100A4, S100A6, S100A8, S100A9, S100B, S1PR1, S1PR2, SACS, SALL1, SALL3, SALL4, SAMD4A, SAMD9, SAMD9L, SAMHD1, SAR1B, SARM1, SARS2, SAT1, SATB2, SBDS, SBF2, SC5D, SCAMP5, SCAPER, SCARB1, SCARB2, SCARF2, SCD, SCG5, SCGB1A1, SCLT1, SCN11A, SCN1A
29. SCN1B, SCN2A, SCN3A, SCN4A, SCN5A, SCN7A, SCN8A, SCN9A, SCNN1A, SCNN1B, SCNN1G, SCO1, SCO2, SCP2, SCRIB, SCRN1, SCT, SDCCAG8, SDF2L1, SDHA, SDHAF1, SDHAF2, SDHB, SDHC, SDHD, SEC23B, SEC61A1, SEC63, SECISBP2, SECISBP2L, SELE, SELENBP1, SELENOI, SELENON, SELENOP, SELENOS, SELP, SEMA3B, SEMA3E, SEMA3F, SEMA4A, SEMA5A, SEMA6D, SENP6, SEPSECS, SEPTIN2, SEPTIN5, SERAC1, SERBP1, SERINC3
30. SERPINA1, SERPINA3, SERPINA5, SERPINA7, SERPINB10, SERPINB2, SERPINB3, SERPINB5, SERPINC1, SERPINE1, SERPINF1, SERPING1, SERTAD1, SESN3, SETBP1, SETD1A, SETD1B, SETD2, SETD5, SETDB1, SETDB2, SETX, SEZ6L2, SF3A3, SF3B1, SF3B4, SFN, SFPQ, SFRP1, SFRP2, SFRP4, SFRP5, SFTPB, SFTPD, SFXN1, SFXN4, SGCA, SGCB, SGCD, SGCE, SGCG, SGCZ, SGK1, SGO1, SGPL1, SGSH, SH2B3, SH2D1A, SH3KBP1, SH3PXD2A
31. SH3PXD2B, SH3RF3, SH3TC1, SH3TC2, SHANK1, SHANK2, SHANK3, SHBG, SHH, SHMT1, SHOC2, SHOX, SHOX2, SHROOM2, SHROOM4, SIAE, SIAH2, SIDT2, SIGMAR1, SIK1, SIL1, SIM1, SIM2, SIN3A, SIRPA, SIRT1, SIRT2, SIRT3, SIVA1, SIX1, SIX2, SIX3, SIX5, SKI, SKIC2, SKIC3, SKIL, SKP2, SLAMF8, SLC10A2, SLC11A1, SLC11A2, SLC12A2, SLC12A3, SLC12A5, SLC12A6, SLC12A7, SLC13A5, SLC16A1, SLC16A12
32. SLC16A2, SLC17A5, SLC17A6, SLC17A7, SLC18A2, SLC19A1, SLC19A2, SLC19A3, SLC1A1, SLC1A2, SLC1A3, SLC20A1, SLC20A2, SLC22A1, SLC22A15, SLC22A2, SLC22A3, SLC22A4, SLC22A5, SLC23A1, SLC24A3, SLC25A10, SLC25A12, SLC25A13, SLC25A15, SLC25A19, SLC25A20, SLC25A22, SLC25A24, SLC25A26, SLC25A38, SLC25A4, SLC25A40, SLC25A42, SLC25A46, SLC25A53, SLC25A6, SLC26A2, SLC26A3, SLC26A4, SLC26A9, SLC27A4, SLC28A1, SLC29A3, SLC2A1, SLC2A10, SLC2A13, SLC2A2, SLC2A3, SLC2A5
33. SLC30A10, SLC30A7, SLC30A9, SLC31A1, SLC33A1, SLC34A1, SLC34A2, SLC35A1, SLC35A2, SLC35A3, SLC35C1, SLC35D1, SLC38A9, SLC39A1, SLC39A13, SLC39A14, SLC39A3, SLC39A4, SLC39A6, SLC39A8, SLC3A2, SLC40A1, SLC45A1, SLC45A2, SLC46A1, SLC47A1, SLC4A1, SLC4A10, SLC4A11, SLC4A2, SLC4A3, SLC4A4, SLC52A3, SLC5A2, SLC5A5, SLC5A7, SLC5A8, SLC66A3, SLC67A1, SLC6A1, SLC6A17, SLC6A18, SLC6A19, SLC6A2, SLC6A3, SLC6A4, SLC6A5, SLC6A8, SLC6A9, SLC7A1
34. SLC7A5, SLC7A7, SLC7A9, SLC9A6, SLC9A9, SLCO1B1, SLCO1B3, SLCO2A1, SLITRK2, SLK, SLX4, SMAD2, SMAD3, SMAD4, SMAD6, SMAD7, SMAD9, SMARCA1, SMARCA2, SMARCA4, SMARCAD1, SMARCAL1, SMARCB1, SMARCC1, SMARCC2, SMARCD1, SMARCD2, SMARCD3, SMARCE1, SMC1A, SMC1B, SMC2, SMC3, SMCHD1, SMO, SMOC1, SMOX, SMPD1, SMPD3, SMPD4, SMS, SMYD2, SMYD3, SNAI1, SNAI2, SNAP25, SNAP29, SNCA, SNCG, SND1
35. SNIP1, SNRPB, SNRPD3, SNRPN, SNTG1, SNTG2, SNX10, SNX14, SNX3, SNX5, SOBP, SOCS1, SOCS3, SOCS4, SOD1, SOD2, SOD3, SON, SORT1, SOS1, SOST, SOX10, SOX11, SOX17, SOX18, SOX2, SOX3, SOX30, SOX4, SOX5, SOX8, SOX9, SP1, SP3, SP5, SP8, SPAG1, SPARC, SPART, SPAST, SPATA18, SPATA21, SPECC1L, SPEG, SPEN, SPG11, SPG21, SPG7, SPHK1, SPINK1
36. SPINK5, SPINT2, SPMIP5, SPN, SPOCK1, SPON2, SPOP, SPP1, SPR, SPRED1, SPRR2A, SPRTN, SPRY2, SPRY3, SPTAN1, SPTB, SPTBN1, SPTBN2, SPTBN4, SPTLC1, SPTLC2, SPZ1, SQLE, SQSTM1, SRC, SRCAP, SRCIN1, SRD5A1, SRD5A2, SRD5A3, SREBF2, SRF, SRGAP3, SRMS, SRP68, SRPX2, SRRM4, SRRT, SRSF1, SRSF10, SRSF2, SRSF5, SRSF9, SRY, SSBP1, SSBP2, SSR2, SSR4, SST, SSTR1
37. SSTR2, SSTR3, SSX2, ST14, ST3GAL1, ST3GAL3, ST3GAL4, ST3GAL5, ST6GALNAC1, ST8SIA1, ST8SIA2, STAB2, STAC3, STAG1, STAG2, STAG3L1, STAMBP, STAR, STARD10, STARD3, STARD8, STAT1, STAT2, STAT3, STAT5A, STAT5B, STAT6, STATH, STC2, STEAP4, STIL, STIM1, STIM2, STK11, STK36, STK39, STMN1, STN1, STRA6, STRADA, STRAP, STS, STT3A, STT3B, STUB1, STX11, STX1A, STX1B, STX3, STXBP1
38. STXBP6, SUCLA2, SUCLG1, SUCLG2, SUFU, SUGCT, SULT1A1, SULT1A2, SULT1E1, SULT2A1, SULT2B1, SUMF1, SUOX, SUPV3L1, SURF1, SURF4, SUZ12, SV2B, SVBP, SYCP1, SYMPK, SYN1, SYN3, SYNCRIP, SYNE1, SYNE2, SYNGAP1, SYNJ1, SYNJ2, SYP, SYT13, SYT14, SYTL4, SYTL5, SZT2, TAB2, TAC1, TACC3, TACO1, TACR1, TACR2, TACR3, TACSTD2, TAF1, TAF13, TAF15, TAF1C, TAF1D, TAF1L, TAF2
39. TAF4B, TAF6, TAF7L, TAF9, TAFA4, TAFAZZIN, TAGLN, TANC2, TANGO2, TANK, TAOK1, TAP1, TAPT1, TARDBP, TARS2, TAT, TBC1D2, TBC1D23, TBC1D24, TBC1D25, TBC1D32, TBC1D8B, TBCD, TBCE, TBCK, TBL1XR1, TBP, TBR1, TBX1, TBX15, TBX20, TBX22, TBX3, TBX4, TBX5, TBXA2R, TBXAS1, TBXT, TCAP, TCEAL3, TCEAL7, TCERG1L, TCF12, TCF19, TCF20, TCF4, TCF7L2, TCL1B, TCN2, TCOF1
40. TCP1, TCTN1, TCTN2, TCTN3, TDO2, TDP1, TECPR2, TECR, TEK, TENM1, TENM2, TENM3, TENM4, TEP1, TEPSIN, TERT, TET1, TET2, TF, TFAP2A, TFAP2B, TFAP2C, TFB2M, TFE3, TFF1, TFF3, TFG, TFPI, TFPI2, TFR2, TFRC, TG, TGDS, TGFA, TGFB1, TGFB2, TGFB3, TGFBI, TGFBR1, TGFBR2, TGIF1, TGM1, TGM2, TGM6, TGOLN2, TH, THAP1, THBD, THBS1, THBS2
41. THEMIS2, THG1L, THOC2, THOC6, THPO, THRA, THRB, THRSP, THSD1, THSD4, THUMPD1, THY1, THYN1, TIA1, TIAM1, TIAM2, TICAM1, TICAM2, TIMELESS, TIMM44, TIMM50, TIMM8A, TIMP1, TIMP2, TIMP3, TIMP4, TINAG, TINF2, TIRAP, TJP3, TK1, TK2, TKT, TKTL1, TLE3, TLE4, TLK2, TLR1, TLR2, TLR3, TLR4, TLR5, TLR6, TLR8, TLR9, TLX1, TM4SF20, TM4SF4, TMCO1, TMEFF2
42. TMEM107, TMEM126A, TMEM126B, TMEM127, TMEM132D, TMEM132E, TMEM135, TMEM138, TMEM165, TMEM17, TMEM216, TMEM231, TMEM237, TMEM240, TMEM25, TMEM260, TMEM37, TMEM43, TMEM45A, TMEM63A, TMEM67, TMEM70, TMF1, TMLHE, TMOD1, TMPO, TMPRSS2, TMPRSS6, TMPRSS7, TMSB4X, TMTC3, TNC, TNF, TNFAIP3, TNFAIP6, TNFRSF10A, TNFRSF10B, TNFRSF11A, TNFRSF13B, TNFRSF13C, TNFRSF14, TNFRSF19, TNFRSF1A, TNFRSF1B, TNFRSF21, TNFRSF4, TNFRSF9, TNFSF10, TNFSF12, TNFSF13
43. TNFSF13B, TNFSF15, TNFSF9, TNIK, TNIP1, TNK2, TNKS2, TNNC1, TNNI2, TNNI3, TNNT1, TNNT2, TNNT3, TNPO2, TNRC6B, TOB1, TOE1, TOM1L1, TOMM40, TOP1, TOP2A, TOR1A, TOX3, TP53, TP53BP2, TP53I3, TP63, TP73, TPBG, TPD52, TPD52L1, TPH1, TPH2, TPI1, TPK1, TPM1, TPM2, TPM3, TPM4, TPMT, TPO, TPP1, TPSAB1, TPT1, TRA2A, TRAF1, TRAF3IP1, TRAF4, TRAIP, TRAK1
44. TRAP1, TRAPPC10, TRAPPC11, TRAPPC12, TRAPPC2, TRAPPC6A, TRAPPC6B, TRAPPC9, TREM1, TRERF1, TREX1, TREX2, TRH, TRHR, TRIM32, TRIM37, TRIM5, TRIM63, TRIO, TRIP11, TRIP12, TRIP13, TRIT1, TRMT1, TRMT10A, TRMT10C, TRMT5, TRMU, TRNT1, TRPC3, TRPC5, TRPC6, TRPM1, TRPM2, TRPM3, TRPM4, TRPM7, TRPM8, TRPS1, TRPV1, TRPV4, TSC1, TSC2, TSC22D1, TSC22D3, TSEN2, TSEN34, TSEN54, TSFM, TSG101
45. TSHB, TSHR, TSNAX, TSPAN2, TSPAN7, TSPAN8, TSPYL1, TSPYL2, TSR2, TST, TTBK2, TTC19, TTC21B, TTC39A, TTC7A, TTC8, TTC9, TTC9C, TTI2, TTLL9, TTN, TTPA, TTR, TUBA1A, TUBA1C, TUBA8, TUBAL3, TUBB2A, TUBB2B, TUBB3, TUBB4A, TUBG1, TUBGCP4, TUBGCP6, TUFM, TULP3, TUSC3, TWF1, TWIST1, TWIST2, TWNK, TWSG1, TXN, TXN2, TXNDC15, TXNDC5, TXNL4A, TXNRD1, TXNRD2, TYK2
46. TYMP, TYMS, TYR, TYROBP, TYRP1, U2AF1, UBA5, UBE2A, UBE2C, UBE2E1, UBE2H, UBE2I, UBE2T, UBE3A, UBE3B, UBE4B, UBIAD1, UBR1, UBR4, UBR5, UBR7, UBTF, UBXN1, UCHL1, UCK2, UCN, UCN3, UCP1, UCP2, UCP3, UFD1, UGDH, UGT1A1, UGT2B15, UGT2B17, UGT2B7, ULBP2, UMOD, UMPS, UNC13A, UNC13D, UNC45B, UNC80, UNG, UPB1, UPF3B, UPK1B, UQCC2, UQCC3, UQCR11
47. UQCRB, UQCRC1, UQCRC2, UQCRFS1, UQCRH, UQCRQ, URI1, URM1, UROC1, UROD, USB1, USO1, USP13, USP18, USP27X, USP28, USP48, USP7, USP9X, UTP14A, UTS2, UVSSA, UXS1, UXT, VAMP1, VAMP7, VAMP8, VANGL1, VANGL2, VARS2, VAV3, VCAM1, VCAN, VCL, VCP, VDAC1, VDAC2, VDR, VEGFA, VEGFB, VEGFC, VGF, VHL, VIM, VIP, VIPAS39, VKORC1, VLDLR, VMA12, VMA21
48. VMA22, VNN1, VPS13A, VPS13B, VPS13C, VPS13D, VPS33B, VPS35, VPS39, VPS52, VPS53, VRK1, VSX1, VSX2, VTI1A, VWA3A, VWA8, VWF, WAC, WARS2, WAS, WASF1, WASF3, WASHC5, WDFY3, WDPCP, WDR11, WDR12, WDR13, WDR17, WDR19, WDR26, WDR35, WDR45, WDR45B, WDR46, WDR62, WDR73, WDR74, WDR81, WFS1, WIF1, WNK1, WNK3, WNK4, WNT10B, WNT2, WNT2B, WNT3, WNT4
49. WNT5A, WNT5B, WNT7A, WRAP53, WRN, WSCD1, WT1, WWC1, WWC3, WWOX, WWTR1, XAF1, XDH, XIAP, XIRP1, XK, XKR4, XKRX, XPA, XPC, XPNPEP3, XPO1, XPO6, XPR1, XRCC1, XRCC2, XRCC3, XRCC4, XYLT1, XYLT2, YAP1, YARS2, YBX1, YES1, YIF1A, YJEFN3, YWHAG, YWHAH, YWHAZ, YY1, ZAP70, ZBED1, ZBTB11, ZBTB16, ZBTB18, ZBTB20, ZBTB24, ZBTB40, ZBTB7A, ZBTB8OS
50. ZC3H11A, ZC3H12A, ZC3H14, ZC3H4, ZC4H2, ZCCHC12, ZCCHC14, ZCCHC8, ZDHHC15, ZDHHC2, ZDHHC9, ZEB1, ZEB2, ZFAND5, ZFAND6, ZFHX3, ZFHX4, ZFP36L2, ZFP57, ZFPM2, ZFX, ZFYVE26, ZIC1, ZIC2, ZIC3, ZIC5, ZIM2, ZKSCAN3, ZMIZ1, ZMPSTE24, ZMYM2, ZMYM3, ZMYM6, ZMYND10, ZMYND11, ZMYND12, ZNF148, ZNF160, ZNF177, ZNF267, ZNF292, ZNF331, ZNF335, ZNF365, ZNF366, ZNF385D, ZNF41, ZNF423, ZNF425, ZNF432
51. ZNF469, ZNF526, ZNF559, ZNF569, ZNF592, ZNF593, ZNF599, ZNF606, ZNF658, ZNF674, ZNF676, ZNF711, ZNF713, ZNF804A, ZNF81, ZNHIT3, ZRSR2, ZSCAN22, ZSCAN31, ZSWIM6

Category: group (part 2 of 2)